Organism: Homo sapiens

Receptors in cell-cell communication lists:
1. LRP1 (Prolow-density lipoprotein receptor-related protein 1): listed by Baccin 2019 (via LIANA), Cellinker (via LIANA), ConnectomeDB2025, EMBRACE (via LIANA), LIANA consensus, LRdb, NicheNet v1, NicheNet v2, OmniPath ligrecextra, Ramilowski 2015, connectomeDB2020, iTALK; secreted ligand; literature supported; stimulation; PMID 8626456, 14596620
2. SDC2 (Syndecan-2): listed by Baccin 2019 (via LIANA), CellTalkDB, Cellinker (via LIANA), EMBRACE (via LIANA), LRdb, NicheNet v1, NicheNet v2, OmniPath ligrecextra, Ramilowski 2015, connectomeDB2020, iTALK; secreted ligand; literature supported; predicted; PMID 1315572
3. GPC1 (Glypican-1): listed by CellTalkDB, EMBRACE (via LIANA), LIANA consensus, LRdb, NicheNet v2, OmniPath ligrecextra, Ramilowski 2015, iTALK; putative; PMID 32196115
4. F10 (Coagulation factor X): listed by NicheNet v2
5. F11 (Coagulation factor XI): listed by NicheNet v2
6. F12 (Coagulation factor XII): listed by NicheNet v2
7. F9 (Coagulation factor IX): listed by NicheNet v2
8. NRP1 (Neuropilin-1): listed by ConnectomeDB2025; inferred from the human pair; PMID 15695515

Ligand: SERPINC1
Protein name: Antithrombin-III